Schematic graph of the role of ANGPTL8 in TNF‐A‐induced human NP cells ECM catabolism and inflammation
Angiopoietin‐like protein 8 expression and association with extracellular matrix metabolism and inflammation during intervertebral disc degeneration. Zhiwei Liao, et al. J Cell Mol Med. 2019 Aug;23(8):5737-5750. PMC6653761, F7

Schematic graph of the role of ANGPTL8 in TNF‐α‐induced human NP cells ECM catabolism and inflammation. The increased expression of ANGPTL8 was related to ECM degradation and inflammation through enhancing the NF‐κB signalling pathway in TNF‐α‐treated NP cells. Inhibiting of ANGPTL8 partly attenuated the activation of the NF‐κB signalling, and reduced the downstream MMPs and IL‐6 expression. ANGPTL8, angiopoietin‐like protein 8; TNF‐α, tumour necrosis factor α; TNFR, receptor of TNF‐α; NF‐κB, nuclear factor‐kappa B; IKKα, the IκB kinase α; IKKβ, the IκB kinase β; IKKγ, the IκB kinase γ; IκBα, inhibitor of NF‐κB α; IVD, intervertebral disc; NP, nucleus pulposus; ECM, extracellular matrix; MMPs, matrix metalloproteinases; IL‐6, interleukin‐6
